Organism: Saccharomyces cerevisiae S288C
Source: YHTP2008, clusters from affinity purification and mass spectrometry

Subunits:
- MAS1
- MAS2

Related known complex: processing peptidase complex

Complex: High-throughput cluster 296